Deoxyguanosine (cpd00277) in ModelSEED biochemistry

formula C10H13N5O4, charge 0, mass 267.0; SMILES Nc1nc2c(ncn2[C@H]2C[C@H](O)[C@@H](CO)O2)c(=O)[nH]1; InChIKey YKBGVTZYEHREMT-KVQBGUIXSA-N

Synonyms: 2'-Deoxyguanosine; 2'-deoxyguanosine; 2-amino-9-(2-deoxy-9-beta-D-ribofuranosyl)-9H-purin-6-ol; 9-(2-deoxy-beta-D-erythro-pentofuranosyl)-guanine; dG; guanine 2'-deoxyriboside; guanine deoxy nucleoside

KEGG C00330; MetaCyc DEOXYGUANOSINE; ChEBI 17172; BiGG dgsn

Formed in:
- H2O + dGTP <=> Deoxyguanosine + Triphosphate (rxn01352, EC 3.1.5.1)
- H2O + dGMP => Phosphate + Deoxyguanosine (rxn01445, EC 3.1.3.5)
- H+ [outside] + Deoxyguanosine [outside] <=> H+ [inside] + Deoxyguanosine [inside] (rxn08323)
- Deoxyguanosine [inside] <=> Deoxyguanosine [outside] (rxn08324)
- H+ [outside] + Deoxyguanosine [third compartment] <=> H+ [inside] + Deoxyguanosine [inside] (rxn12416)
- 3 H2O + dGTP => 3 Phosphate + 2 H+ + Deoxyguanosine (rxn13140)
- H2O + 2'-Deoxyguanosine 3'-(dihydrogen phosphate) => Phosphate + Deoxyguanosine (rxn44660)
- Inosine + dGMP <=> IMP + Deoxyguanosine (rxn56741)
Consumed in:
- ATP + Deoxyguanosine <=> ADP + H+ + dGMP (rxn01444, EC 2.7.1.113)
- Phosphate + Deoxyguanosine <=> Guanine + deoxyribose-1-phosphate (rxn01446, EC 2.4.2.1, 2.4.2.4)
- Phosphate + Deoxyguanosine => Guanine + Ribose 1-phosphate (rxn11224)
- Phosphate + Deoxyguanosine <=> Guanine + DEOXY-RIBOSE-1P (rxn19455, EC 2.4.2.1)
- UTP + Deoxyguanosine <=> UDP + H+ + dGMP (rxn41512)
- HYXN + Deoxyguanosine <=> Guanine + Deoxyinosine (rxn58827)
- H2O + Deoxyguanosine <=> Guanine + Thyminose (rxn59818)